Relations of Homo sapiens testosterone sulfate(1-) in HumanCyc, through Pathway Commons
The pairs below are inferred automatically from reactions and complexes. Any citations are for those, not for the pair itself.

testosterone sulfate(1-) is produced from 3'-phosphonato-5'-adenylyl sulfate(4-); testosterone.